IQ domain-contaning protein E
KEGG ortholog K24677
Symbol: IQCE

Pathways:
- Hedgehog signaling pathway (map04340)

Diseases:
- Postaxial polydactyly (H01852)

Functional classification:
- KEGG Orthology (KO) > Brite Hierarchies > Protein families: signaling and cellular processes > Cilium and associated proteins
- Cilium and associated proteins > Primary cilia and associated proteins > EVC complex

Genes in model organisms:
- Homo sapiens (human): IQCE
- Mus musculus (house mouse): Iqce
- Rattus norvegicus (rat): Iqce
- Danio rerio (zebrafish): iqce

References:
- Pusapati GV et al. EFCAB7 and IQCE regulate hedgehog signaling by tethering the EVC-EVC2 complex to the base of primary cilia. Dev Cell 28:483-96 (2014) doi:10.1016/j.devcel.2014.01.021
